Text mining of the figure suggests these Homo sapiens genes: BCL10, MALT1, TRAF6, TAB2

Caption: Upon engagement of MHC-bound peptides, T cell receptors (TCR) trigger a cascade of tyrosine phosphorylation events that lead to the activation of protein kinase C-θ (PKCθ). PKCθ then phosphorylates the membrane-associated protein CARMA1, which in turn recruits BCL10 and MALT1. MALT1 binds to TRAF6 and perhaps other ubiquitin E3 ligases. The binding of MALT1 to TRAF6 induces TRAF6 oligomerization and activates its E3 ligase activity, which then catalyzes K63 polyubiquitination to activate TAK1 and IKK. T cell receptor signaling also activates the calcineurin – NFAT pathway through increasing the intracellular concentration of calcium. NFAT, NF-κB and other transcription factors cooperate in the nucleus to induce the production of interleukin-2 (IL-2).
Paper: Ubiquitination in Signaling to and Activation of IKK. Zhijian J. Chen. Immunol Rev. ;246(1):95-106. PMC3549672, Figure 3
Pathway figure: Ubiquitination in Signaling to and Activation of IKK
